MNXR195237: glutamate--tRNA ligase

Reaction: Enzyme-tRNA complex (MNXM1137512) = glutamyl-tRNA synthetase (MNXM1137513) + a tRNAglu (MNXM90886)
Not balanced or not checked.
Compounds:
- Enzyme-tRNA complex (MNXM1137512; sabiorkM:32291)
- glutamyl-tRNA synthetase (MNXM1137513; sabiorkM:32292)
- a tRNAglu (MNXM90886; metacycM:GLT-tRNAs), C28H34N11O21P3*, charge -3, SMILES [*]OP(=O)([O-])OC[C@H]1O[C@@H](N2C=CC(N)=NC2=O)[C@H](O)[C@@H]1OP(=O)([O-])OC[C@H]1O[C@@H](N2C=CC(N)=NC2=O)[C@H](O)[C@@H]1OP(=O)([O-])OC[C@H]1O[C@@H](N2C=NC3=C(N)N=CN=C32)[C@H](O)[C@@H]1O
EC numbers: 6.1.1.17 (glutamate--tRNA ligase)

The same reaction in each source database:
- SABIO-RK 15862: tRNA(Glu) + glutamyl-tRNA synthetase = Enzyme-tRNA complex
